MNXR131330: maltose-6'-phosphate glucosidase

Reaction: alpha-D-glucose 6-phosphate (MNXM1105855) + 3,4-dinitrophenol (MNXM36070) = 3,4-Dinitrophenyl 6-phospho-alpha-D-glucoside (MNXM166084) + H2O (WATER)
Not balanced or not checked.
EC numbers: 3.2.1.122 (maltose-6'-phosphate glucosidase)

The same reaction in each source database:
- SABIO-RK 12441: H2O + 3,4-Dinitrophenyl 6-phospho-alpha-D-glucoside = alpha-D-Glucose 6-phosphate + 3,4-Dinitrophenol
